Pathway figure: Canonical NLRP3 inflammasome activation by K + efflux
Paper: Recent insights into the molecular mechanisms of the NLRP3 inflammasome activation. Tomasz Próchnicki, et al. F1000Res. 2016;5:F1000 Faculty Rev-1469. PMC4963208, F1

Caption: Under basal conditions, high intracellular K + concentration is maintained by the activity of Na +/K +-ATPase, which actively imports K + ions into the cell and generates an electrical gradient that favors movement of cations into the cytoplasm. Together with leak K + channels, Na +/K +-ATPase contributes to the transmembrane potential, characterized by a slight excess of negative charges inside the cell. Under conditions of NLRP3 stimulation, this equilibrium is disturbed. ATP increases the open probability of P2X7R, a cation channel that allows for net exchange of intracellular K + ions for extracellular Na + or Ca 2+ ions. This produces a net K + efflux that acts as an NLRP3 activator. Activation of P2X7R is also accompanied by opening of pannexin-1 channels. During hypotonic stimulation, the regulatory volume decrease (RVD) response causes opening of K + and Cl - channels, driving an efflux of K + and Cl - ions to balance the intracellular and extracellular osmolarity values. To induce NLRP3 activation, this mechanism of K + ions depletion additionally requires an influx of Ca 2+ through TRP channels and activation of the kinase TAK1. NLRP3-activating K + ionophores produce a net K + efflux through different mechanisms. The peptide gramicidin can insert itself into plasma membranes, forming pores that are permeable to monovalent cations. This enables an exchange of intracellular K + for extracellular Na +. Valinomycin, a neutral ionophore, is a cell-permeant compound that can bind to K + ions, replacing the hydration shell of this cation. Consequently, K + ions shielded by valinomycin molecules can pass across the plasma membrane without a requirement for opening a K +-permeable pore. Nigericin is a carboxylic ionophore that can bind to H + or to K +. Both the H +- and K +-bound forms of nigericin are plasma membrane permeant. In this way, nigericin mediates K + transport from the compartment with higher K + concentration to the compartment with lower K + concentration, concomitantly leading to a transient acidification of cytosol. In further stages, the increased cytosolic [H +] can stimulate Na +/H + exchangers to extrude H + ions from the cytosol, which is accompanied by Na + influx . Lysosomal damage caused by particulate materials or by other factors requires K + efflux to induce NLRP3 activation, but it is unknown which factors are involved in this K + depletion pathway.
